Left side:
- histamine [histaminium] (outside): CHEBI:58432; formula C5H10N3, charge 1; SMILES [NH3+]CCc1c[nH]cn1
Right side:
- histamine [histaminium] (inside): CHEBI:58432; formula C5H10N3, charge 1; SMILES [NH3+]CCc1c[nH]cn1
Reaction SMILES (left to right): [NH3+]CCC1=CNC=N1>>[NH3+]CCC1=CNC=N1
Status: approved, transport across a membrane, chemically balanced.

Enzymes curated in Swiss-Prot (19 proteins, 9 organisms):
- Homo sapiens (Human): SLC22A2, Solute carrier family 22 member 2 (O15244; experimental; PMID:16581093, PMID:17460754, PMID:9687576); SLC22A1, Solute carrier family 22 member 1 (O15245; experimental; PMID:35469921); SLC22A3, Solute carrier family 22 member 3 (O75751; experimental; PMID:16581093, PMID:20858707); SLC29A4, Equilibrative nucleoside transporter 4 (Q7RTT9; experimental; PMID:16099839, PMID:17018840, PMID:20858707, PMID:22396231)
- Mus musculus (Mouse): Slc22a1, Solute carrier family 22 member 1 (O08966; experimental; PMID:35469921); Slc22a2, Solute carrier family 22 member 2 (O70577; by similarity); Slc29a4, Equilibrative nucleoside transporter 4 (Q8R139; by similarity); Slc22a3, Solute carrier family 22 member 3 (Q9WTW5; by similarity)
- Plasmodium falciparum: CRT, Chloroquine resistance transporter (Q9N623; experimental; PMID:25733858)
- Plasmodium falciparum (isolate 3D7): CRT, Chloroquine resistance transporter (Q8IBZ9; experimental; PMID:25733858)
- Rattus norvegicus (Rat): Slc22a3, Solute carrier family 22 member 3 (O88446; experimental; PMID:16581093); Slc22a1, Solute carrier family 22 member 1 (Q63089; experimental; PMID:11502595, PMID:15662044); Slc22a2, Solute carrier family 22 member 2 (Q9R0W2; experimental; PMID:16581093)
- Bos taurus (Bovine): SLC22A1, Solute carrier family 22 member 1 (A7MBE0; by similarity)
- Oryctolagus cuniculus (Rabbit): SLC22A1, Solute carrier family 22 member 1 (O77504; by similarity); SLC22A2, Solute carrier family 22 member 2 (Q8MJI6; by similarity)
- Pongo abelii (Sumatran orangutan) (Pongo pygmaeus abelii): SLC22A2, Solute carrier family 22 member 2 (Q5R5H7; by similarity)
- Sus scrofa (Pig): SLC22A2, Solute carrier family 22 member 2 (O02713; by similarity); SLC22A1, Solute carrier family 22 member 1 (Q863T6; by similarity)

Literature: PMID:16581093, PMID:11502595

These participants make up RHEA:73879: histamine(out) = histamine(in)
